Ortholog: protein FAM9
KEGG ortholog K25683
Symbol: FAM9, TEX39

Functional classification:
* KEGG Orthology (KO) > Brite Hierarchies > Protein families: signaling and cellular processes > Cilium and associated proteins
* Cilium and associated proteins > Motile cilia and associated proteins > Sperm associated proteins

Genes in model organisms:
* Homo sapiens (human): FAM9A, FAM9B, FAM9C

References:
* Martinez-Garay I et al. A new gene family (FAM9) of low-copy repeats in Xp22.3 expressed exclusively in testis: implications for recombinations in this region. Genomics 80:259-67 (2002) PMID:12213195
